# aseR->ydzS/2 operon

Organism: Bacillus subtilis 168
Source: SubtiWiki

Genes in order:
1. aseR (BSU_05330): transcriptional repressor (ArsR family)
2. aseA (BSU_05340): As(III) efflux pump
3. ydzS/1 (BSU_05343): unknown
4. ydzS/2 (BSU_05344): unknown

Repressed by: aseR
